Reaction: NADH (MNXM10) + H(+) (MNXM1) + 2,3-dihydroxybenzoate (MNXM455) = (2S,3S)-2,3-dihydroxy-2,3-dihydrobenzoate (MNXM1107703) + NAD(+) (MNXM8)
Mass and charge balanced.
Compounds:
- NADH (MNXM10; chebi:57945), C21H27N7O14P2, charge -2, SMILES NC(=O)C1=CN([C@@H]2O[C@H](COP(=O)([O-])OP(=O)([O-])OC[C@H]3O[C@@H](N4C=NC5=C4N=CN=C5N)[C@H](O)[C@@H]3O)[C@@H](O)[C@H]2O)C=CC1
- H(+) (MNXM1; mnx:PROTON), H, charge 1, SMILES [H+]
- 2,3-dihydroxybenzoate (MNXM455; chebi:36654), C7H5O4, charge -1, SMILES O=C([O-])C1=C(O)C(O)=CC=C1
- (2S,3S)-2,3-dihydroxy-2,3-dihydrobenzoate (MNXM1107703; chebi:58764), C7H7O4, charge -1, SMILES O=C([O-])C1=CC=C[C@H](O)[C@H]1O
- NAD(+) (MNXM8; chebi:57540), C21H26N7O14P2, charge -1, SMILES NC(=O)C1=CC=C[N+]([C@@H]2O[C@H](COP(=O)([O-])OP(=O)([O-])OC[C@H]3O[C@@H](N4C=NC5=C4N=CN=C5N)[C@H](O)[C@@H]3O)[C@@H](O)[C@H]2O)=C1

The same reaction in each source database:
- KEGG: (2S,3S)-2,3-Dihydro-2,3-dihydroxybenzoate + NAD+ <=> 2,3-Dihydroxybenzoate + NADH + H+
- MetaCyc: (2S,3S)-2,3-dihydroxy-2,3-dihydrobenzoate + NAD+ => 2,3-dihydroxybenzoate + NADH + H+
- Rhea: (2S,3S)-2,3-dihydroxy-2,3-dihydrobenzoate + NAD(+) = 2,3-dihydroxybenzoate + NADH + H(+)
- ModelSEED: NAD + 2,3-Dihydroxy-2,3-dihydrobenzoate = NADH + H+ + 2,3-Dihydroxybenzoate

Names: 2,3-dihydro-2,3-dihydroxybenzoate:NAD+ oxidoreductase; (2S,3S)-2,3-dihydro-2,3-dihydroxybenzoate:NAD+ oxidoreductase; 2,3-DHB dehydrogenase; 2,3-dihydro-2,3-dihydroxybenzoate dehydrogenase; R01505; DHBDEHYD-RXN.d; DHBDEHYD-RXN.e; DHBDEHYD-RXN.m; DHBDEHYD-RXN.n; DHBDEHYD-RXN.w
EC numbers: 1.3.1.28 (2,3-dihydro-2,3-dihydroxybenzoate dehydrogenase)
Source identifiers: KEGG R01505, MetaCyc DHBDEHYD-RXN, Rhea 23824, ModelSEED rxn01094, ModelSEED rxn38072, ModelSEED rxn38073, ModelSEED rxn38074, ModelSEED rxn38075, ModelSEED rxn38076
MetaNetX MNXR192411
